Ortholog: meprin A
KEGG ortholog K01395
Symbol: MEP1A
EC: 3.4.24.18

Pathways:
  Protein digestion and absorption (map04974)

Functional classification:
  KEGG Orthology (KO) > Brite Hierarchies > Protein families: metabolism > Peptidases and inhibitors
  KEGG Orthology (KO) > Brite Hierarchies > Protein families: signaling and cellular processes > Exosome
  Enzymes > 3. Hydrolases > 3.4  Acting on peptide bonds (peptidases) > 3.4.24  Metalloendopeptidases > 3.4.24.18  meprin A
  Peptidases and inhibitors > Metallo peptidases > Family M12: astacin/adamalysin family
  Exosome > Exosomal proteins > Exosomal proteins of epithelial cells

Genes in model organisms:
  Homo sapiens (human): MEP1A
  Mus musculus (house mouse): Mep1a
  Rattus norvegicus (rat): Mep1a
  Danio rerio (zebrafish): mep1a.1, mep1a.2

References:
  Bai JP. Distribution of brush-border membrane peptidases along the rat intestine. Pharm Res 11:897-900 (1994) PMID:7937532
  Bankus JM and Bond JS. Expression and distribution of meprin protease subunits in mouse intestine. Arch Biochem Biophys 331:87-94 (1996) PMID:8660687
